retsat, retinol saturase (all-trans-retinol 13,14-reductase) (Danio rerio)
============================================================

Lipid-related gene in the LIPID MAPS Proteome Database (LMP011567). Gene ID 325922. UniProt Q5BLE8.

Synonyms: wu:fd46d06; zgc:113107
Alternate names: putative all-trans-retinol 13,14-reductase; zRetSat A; all-trans-13,14-dihydroretinol saturase
EC Number: 1.3.99.23
Catalytic Activity: All-trans-13,14-dihydroretinol + acceptor = all-trans-retinol + reduced acceptor.
Cofactor: Name=NAD(+); Xref=ChEBI:CHEBI:57540; Evidence={ECO:0000250}; Name=NADP(+); Xref=ChEBI:CHEBI:58349; Evidence={ECO:0000250}; Name=FAD; Xref=ChEBI:CHEBI:57692; Evidence={ECO:0000250};
Function: Retinol saturase carrying out the saturation of the 13- 14 double bond of all-trans-retinol to produce all-trans-13,14- dihydroretinol. {ECO:0000250}.
Similarity: Belongs to the carotenoid/retinoid oxidoreductase family. CrtISO subfamily. {ECO:0000305}.
Subcellular Location: Membrane {ECO:0000250}; Peripheral membrane protein {ECO:0000250}.
KEGG pathways: Retinol metabolism
GO function: all-trans-retinol 13,14-reductase activity (IDA)
GO process: retinol metabolic process (IBA)
GO component: endoplasmic reticulum membrane (IBA)